Drug: Afloqualone (JP18/INN)
KEGG drug D01638
Also called: Airomate (TN)

Properties
- Formula: C16H14FN3O
- Exact mass: 283.1121
- Mol weight: 283.30

Efficacy
- Muscle relaxant

Class
- Musculo-skeletal system agent
- DG02029  Muscle relaxant
- DG01974  Centrally acting muscle relaxant

Classification
- Therapeutic category of drugs in Japan > 1  Agents affecting nervous system and sensory organs > 12  Agents affecting peripheral nervous system > 124  Antispasmodics > 1249  Others
- Drug groups > Musculo-skeletal system agent > DG02029  Muscle relaxant > DG01974  Centrally acting muscle relaxant
- Drugs listed in the Japanese Pharmacopoeia > Chemicals

Comment
- Quinazolinone derivative
- Therapeutic category: 1249
- Product: D01638<JP>

Cross-references
- CAS: 56287-74-2
- PubChem: 7848701
- LigandBox: D01638
- NIKKAJI: J3.197F
